Network: EML4-ALK fusion kinase to RAS-ERK signaling pathway
KEGG network element N00007, Homo sapiens
Type: Variant

Definition:
EML4-ALK -> RAS -> RAF -> MEK -> ERK -> CCND1

Steps:
(1) EML4-ALK (ALK*) activates RAS (HRAS, KRAS, NRAS).
(2) RAS activates RAF (ARAF, BRAF, RAF1).
(3) RAF activates MEK (MAP2K1, MAP2K2).
(4) MEK activates ERK (MAPK1, MAPK3).
(5) ERK activates CCND1.

Variants:
  238v1 (EML4-ALK)  EML4-ALK fusion
  238v2 (EML4-ALK)  First generation TKI-resistant ALK1 mutation

Genes:
  ALK; ALK receptor tyrosine kinase (GeneID 238)
  HRAS; HRas proto-oncogene, GTPase (GeneID 3265)
  KRAS; KRAS proto-oncogene, GTPase (GeneID 3845)
  NRAS; NRAS proto-oncogene, GTPase (GeneID 4893)
  ARAF; A-Raf proto-oncogene, serine/threonine kinase (GeneID 369)
  BRAF; B-Raf proto-oncogene, serine/threonine kinase (GeneID 673)
  RAF1; Raf-1 proto-oncogene, serine/threonine kinase (GeneID 5894)
  MAP2K1; mitogen-activated protein kinase kinase 1 (GeneID 5604)
  MAP2K2; mitogen-activated protein kinase kinase 2 (GeneID 5605)
  MAPK1; mitogen-activated protein kinase 1 (GeneID 5594)
  MAPK3; mitogen-activated protein kinase 3 (GeneID 5595)
  CCND1; cyclin D1 (GeneID 595)

Network maps:
  Non-small cell lung cancer (nt06266)
  ERK signaling (cancer) (nt06210)

Pathways:
  Non-small cell lung cancer (hsa05223)

Diseases:
  Non-small cell lung cancer (H00014)

References:
  Reungwetwattana T et al. Oncogenic pathways, molecularly targeted therapies, and highlighted clinical trials in non-small-cell lung cancer (NSCLC). Clin Lung Cancer 13:252-66 (2012) doi:10.1016/j.cllc.2011.09.004
  Roskoski R Jr. Anaplastic lymphoma kinase (ALK): structure, oncogenic activation, and pharmacological inhibition. Pharmacol Res 68:68-94 (2013) doi:10.1016/j.phrs.2012.11.007
  Janne PA et al. Factors underlying sensitivity of cancers to small-molecule kinase inhibitors. Nat Rev Drug Discov 8:709-23 (2009) doi:10.1038/nrd2871
  Solomon B et al. Current status of targeted therapy for anaplastic lymphoma kinase-rearranged non-small cell lung cancer. Clin Pharmacol Ther 95:15-23 (2014) doi:10.1038/clpt.2013.200
